A mathematical model (Homo sapiens)

Compartments: cell (size 1) GO:0005623; mitochondrium (size 1) GO:0005739

Species
- APAF1 [cell]: initial 3.372; UniProt O14727 APAF1
- BIR12 [cell]: initial 0; UniProt P98170 XIAP
- BIR12-Casp3: symbol BIR12_C3; in cell; initial 0; UniProt P42574 CASP3; UniProt P98170 XIAP
- BIR12-SMAC: symbol BIR12_SMAC; in cell; initial 0; UniProt Q9NR28 DIABLO; UniProt P98170 XIAP
- BIR3R [cell]: initial 0; UniProt P98170 XIAP
- BIR3R-Casp9: symbol BIR3R_C9; in cell; initial 0; UniProt P55211 CASP9; UniProt P98170 XIAP
- BIR3R-SMAC: symbol BIR3R_SMAC; in cell; initial 0; UniProt Q9NR28 DIABLO; UniProt P98170 XIAP
- BIR3R-p2frag: symbol BIR3R_p2frag; in cell; initial 0; UniProt P55211 CASP9; UniProt P98170 XIAP
- C3 [cell]: initial 0; UniProt P42574 CASP3
- Casp9(p35-p12): symbol C9; in cell; initial 0; UniProt P55211 CASP9
- Casp9(p35-p10): symbol C9P; in cell; initial 0; UniProt P55211 CASP9
- Clevage Products: symbol ClvgPrds; in cell; initial 0
- cytosolic Cytochrome C: symbol CytC_cell; in cell; initial 0; UniProt P08574 CYC1
- Cytochrome C in mitochondrium: symbol CytC_mit; in mitochondrium; initial 10; UniProt P08574 CYC1
- ProCasp3: symbol PC3; in cell; initial 0.12; UniProt P42574 CASP3
- ProCasp9: symbol PC9; in cell; initial 0.03; UniProt P55211 CASP9
- SMAC [cell]: initial 0; UniProt Q9NR28 DIABLO
- SMAC in mitochondrium: symbol SMAC_mito; in mitochondrium; initial 0.126; UniProt Q9NR28 DIABLO
- Casp3 Substrate: symbol Substrate; in cell; initial 1; UniProt P42574 CASP3
- XIAP [cell]: initial 0.063; UniProt P98170 XIAP
- XIAP-2*SMAC: symbol XIAP_2SMAC; in cell; initial 0; UniProt P98170 XIAP
- XIAP-Casp3: symbol XIAP_C3; in cell; initial 0; UniProt P98170 XIAP; UniProt P42574 CASP3
- XIAP-Casp9: symbol XIAP_C9; in cell; initial 0; UniProt P55211 CASP9; UniProt P98170 XIAP
- XIAP-Casp9-Casp3: symbol XIAP_C9_C3; in cell; initial 0; UniProt P55211 CASP9; UniProt P98170 XIAP; UniProt P42574 CASP3
- XIAP-p2 fragment: symbol XIAP_p2frag; in cell; initial 0; UniProt P98170 XIAP; UniProt P55211 CASP9
- XIAP-p2frag-2*SMAC: symbol XIAP_p2frag_2SMAC; in cell; initial 0; UniProt Q9NR28 DIABLO; UniProt P98170 XIAP; UniProt P55211 CASP9
- XIAP-p2frag-Casp3: symbol XIAP_p2frag_C3; in cell; initial 0; UniProt P98170 XIAP; UniProt P42574 CASP3; UniProt P55211 CASP9

Reactions
1. Apo_formation (protein complex formation): APAF1 [cell] + ProCasp9 <=> Casp9(p35-p12)
   rate = cell * apo_lim * ln(2) / th_Apop
   Reactome REACT_89, GO:0006461
2. CytC_release (transport): Cytochrome C in mitochondrium <=> cytosolic Cytochrome C
   rate = cell * CytC_mit * ln(2) / th_CytC
   Reactome REACT_535
3. SMAC_release (transport): SMAC in mitochondrium <=> SMAC [cell]
   rate = cell * SMAC_mito * ln(2) / th_SMAC
   Reactome REACT_1101
4. ProCaspase3 Production (production): (nothing) => ProCasp3
   rate = cell * (k1 - k1r * PC3)
5. reaction10 (protein complex formation): BIR12 [cell] + C3 [cell] <=> BIR12-Casp3
   rate = cell * (k10 * C3 * BIR12 - k10r * BIR12_C3)
   GO:0006461
6. reaction11 (protein complex formation): XIAP [cell] + C3 [cell] <=> C3 [cell] + BIR3R [cell] + BIR12 [cell]
   rate = cell * k11 * C3 * XIAP
   GO:0032403
7. reaction12: XIAP-Casp9 + C3 [cell] <=> C3 [cell] + BIR3R-Casp9 + BIR12 [cell]
   rate = cell * k12 * C3 * XIAP_C9
   GO:0032403
8. reaction13: XIAP-Casp3 + C3 [cell] <=> BIR3R [cell] + BIR12-Casp3 + C3 [cell]
   rate = cell * k13 * C3 * XIAP_C3
   GO:0032403
9. reaction14: XIAP-p2 fragment + C3 [cell] <=> BIR3R-p2frag + BIR12 [cell] + C3 [cell]
   rate = cell * k14 * C3 * XIAP_p2frag
   GO:0032403
10. reaction15: XIAP-p2frag-Casp3 + C3 [cell] <=> BIR3R-p2frag + BIR12-Casp3 + C3 [cell]
   rate = cell * k15 * C3 * XIAP_p2frag_C3
   GO:0032403
11. reaction16: XIAP-Casp9-Casp3 + C3 [cell] <=> BIR3R-Casp9 + BIR12-Casp3 + C3 [cell]
   rate = cell * k16 * C3 * XIAP_C9_C3
   GO:0032403
12. reaction17: XIAP-2*SMAC + C3 [cell] <=> BIR3R-SMAC + BIR12-SMAC + C3 [cell]
   rate = cell * k17 * C3 * XIAP_2SMAC
   GO:0032403
13. reaction18: XIAP-Casp9-Casp3 + C3 [cell] <=> XIAP-p2frag-Casp3 + Casp9(p35-p10) + C3 [cell]
   rate = cell * k18 * C3 * XIAP_C9_C3
   GO:0032403
14. reaction19: XIAP-Casp9 + C3 [cell] <=> XIAP-p2 fragment + Casp9(p35-p10) + C3 [cell]
   rate = cell * k19 * C3 * XIAP_C9
   GO:0032403
15. XIAP Production (production): (nothing) => XIAP [cell]
   rate = cell * (k2 - k2r * XIAP)
16. reaction20: BIR3R-Casp9 + C3 [cell] <=> Casp9(p35-p10) + BIR3R-p2frag + C3 [cell]
   rate = cell * k20 * C3 * BIR3R_C9
   GO:0032403
17. reaction21: XIAP [cell] + Casp9(p35-p12) <=> XIAP-Casp9
   rate = cell * (k21 * C9 * XIAP - k21r * XIAP_C9)
   GO:0006461
18. reaction22: XIAP-Casp3 + Casp9(p35-p12) <=> XIAP-Casp9-Casp3
   rate = cell * (k22 * C9 * XIAP_C3 - k22r * XIAP_C9_C3)
   GO:0006461
19. reaction23: BIR3R [cell] + Casp9(p35-p12) <=> BIR3R-Casp9
   rate = cell * (k23 * C9 * BIR3R - k23r * BIR3R_C9)
   GO:0006461
20. reaction24 (dissociation): BIR3R-p2frag <=> BIR3R [cell]
   rate = cell * k24 * BIR3R_p2frag
   GO:0043241
21. reaction25 (dissociation): XIAP-p2 fragment <=> XIAP [cell]
   rate = cell * k25 * XIAP_p2frag
   GO:0043241
22. reaction26 (protein complex formation): 2 SMAC [cell] + XIAP [cell] <=> XIAP-2*SMAC
   rate = cell * (k26 * XIAP * SMAC * SMAC - k26r * XIAP_2SMAC)
   GO:0006461
23. reaction27 (protein complex formation): 2 SMAC [cell] + XIAP-Casp9 <=> Casp9(p35-p12) + XIAP-2*SMAC
   rate = cell * (k27 * XIAP_C9 * SMAC * SMAC - k27r * XIAP_2SMAC * C9)
   GO:0032403, Reactome REACT_1312
24. reaction28 (protein complex formation): 2 SMAC [cell] + XIAP-Casp3 <=> C3 [cell] + XIAP-2*SMAC
   rate = cell * (k28 * XIAP_C3 * SMAC * SMAC - k28r * XIAP_2SMAC * C3)
   GO:0032403, Reactome REACT_1090
25. reaction29 (protein complex formation): 2 SMAC [cell] + XIAP-Casp9-Casp3 <=> Casp9(p35-p12) + C3 [cell] + XIAP-2*SMAC
   rate = cell * (k29 * XIAP_C9_C3 * SMAC * SMAC - k29r * XIAP_2SMAC * C3 * C9)
   GO:0032403
26. reaction3: ProCasp3 + Casp9(p35-p12) <=> Casp9(p35-p12) + C3 [cell]
   rate = cell * k3 * C9 * PC3
   GO:0016485
27. reaction30 (protein complex formation): SMAC [cell] + BIR12 [cell] <=> BIR12-SMAC
   rate = cell * (k30 * BIR12 * SMAC - k30r * BIR12_SMAC)
   GO:0006461
28. reaction31 (protein complex formation): SMAC [cell] + BIR3R [cell] <=> BIR3R-SMAC
   rate = cell * (k31 * BIR3R * SMAC - k31r * BIR3R_SMAC)
   GO:0006461
29. reaction32 (protein complex formation): SMAC [cell] + BIR12-Casp3 <=> C3 [cell] + BIR12-SMAC
   rate = cell * (k32 * BIR12_C3 * SMAC - k32r * BIR12_SMAC * C3)
   GO:0032403, Reactome REACT_1090
30. reaction33 (protein complex formation): SMAC [cell] + BIR3R-Casp9 <=> Casp9(p35-p12) + BIR3R-SMAC
   rate = cell * (k33 * BIR3R_C9 * SMAC - k33r * BIR3R_SMAC * C9)
   GO:0032403, Reactome REACT_1312
31. reaction34 (protein complex formation): 2 SMAC [cell] + XIAP-p2 fragment <=> XIAP-p2frag-2*SMAC
   rate = cell * (k34 * XIAP_p2frag * SMAC * SMAC - k34r * XIAP_p2frag_2SMAC)
   GO:0006461, Reactome REACT_1090
32. reaction35 (degradation): Casp9(p35-p10) => (nothing)
   rate = cell * k35 * C9P
   GO:0009056
33. reaction36 (degradation): Casp9(p35-p12) => (nothing)
   rate = cell * k36 * C9
   GO:0009056
34. reaction37 (degradation): C3 [cell] => (nothing)
   rate = cell * k37 * C3
   GO:0009056
35. reaction38 (degradation): XIAP-Casp3 => (nothing)
   rate = cell * k38 * XIAP_C3
   GO:0009056
36. reaction39 (degradation): XIAP-Casp9-Casp3 => (nothing)
   rate = cell * k39 * XIAP_C9_C3
   GO:0009056
37. reaction4: C3 [cell] + Casp9(p35-p12) <=> C3 [cell] + Casp9(p35-p10)
   rate = cell * k4 * C9 * C3
   GO:0016485
38. reaction40 (degradation): XIAP-Casp9 => (nothing)
   rate = cell * k40 * XIAP_C9
   GO:0009056
39. reaction41 (degradation): XIAP-p2 fragment => (nothing)
   rate = cell * k41 * XIAP_p2frag
   GO:0009056
40. reaction42 (degradation): XIAP-p2frag-Casp3 => (nothing)
   rate = cell * k42 * XIAP_p2frag_C3
   GO:0009056
41. reaction43 (degradation): XIAP-p2frag-2*SMAC => (nothing)
   rate = cell * k43 * XIAP_p2frag_2SMAC
   GO:0009056
42. reaction44 (degradation): XIAP-2*SMAC => (nothing)
   rate = cell * k44 * XIAP_2SMAC
   GO:0009056
43. reaction45 (degradation): BIR12 [cell] => (nothing)
   rate = cell * k45 * BIR12
   GO:0009056
44. reaction46 (degradation): BIR3R [cell] => (nothing)
   rate = cell * k46 * BIR3R
   GO:0009056
45. reaction47 (degradation): BIR12-SMAC => (nothing)
   rate = cell * k47 * BIR12_SMAC
   GO:0009056
46. reaction48 (degradation): BIR3R-SMAC => (nothing)
   rate = cell * k48 * BIR3R_SMAC
   GO:0009056
47. reaction49 (degradation): BIR12-Casp3 => (nothing)
   rate = cell * k49 * BIR12_C3
   GO:0009056
48. reaction5: ProCasp3 + Casp9(p35-p10) <=> C3 [cell] + Casp9(p35-p10)
   rate = cell * k5 * C9P * PC3
   GO:0006461
49. reaction50 (degradation): BIR3R-Casp9 => (nothing)
   rate = cell * k50 * BIR3R_C9
   GO:0009056
50. reaction51 (degradation): BIR3R-p2frag => (nothing)
   rate = cell * k51 * BIR3R_p2frag
   GO:0009056
51. reaction52 (degradation): SMAC [cell] => (nothing)
   rate = cell * k52 * SMAC
   GO:0009056
52. reaction53: Casp3 Substrate + C3 [cell] <=> Clevage Products + C3 [cell]
   rate = cell * k53 * C3 * Substrate
   GO:0032403
53. reaction6: C3 [cell] + ProCasp3 <=> 2 C3 [cell]
   rate = cell * k6 * PC3 * C3
   GO:0016485
54. reaction7 (protein complex formation): XIAP [cell] + C3 [cell] <=> XIAP-Casp3
   rate = cell * (k7 * C3 * XIAP - k7r * XIAP_C3)
   GO:0006461
55. reaction8 (protein complex formation): XIAP-Casp9 + C3 [cell] <=> XIAP-Casp9-Casp3
   rate = cell * (k8 * C3 * XIAP_C9 - k8r * XIAP_C9_C3)
   GO:0006461
56. reaction9 (protein complex formation): XIAP-p2 fragment + C3 [cell] <=> XIAP-p2frag-Casp3
   rate = cell * (k9 * C3 * XIAP_p2frag - k9r * XIAP_p2frag_C3)
   GO:0006461

Rules and equations
- BIR3R_p2frag_norm = BIR3R_p2frag / XIAP_ini
- BIR3R_C9_norm = BIR3R_C9 / XIAP_ini
- BIR12_C3_norm = BIR12_C3 / XIAP_ini
- BIR3R_norm = BIR3R / XIAP_ini
- BIR12_norm = BIR12 / XIAP_ini
- XIAP_p2frag_norm = (XIAP_p2frag + XIAP_p2frag_C3) / XIAP_ini
- XIAP_C9_norm = (XIAP_C9 + XIAP_C9_C3) / XIAP_ini
- XIAP_C3_norm = (XIAP_C3 + XIAP_C9_C3) / XIAP_ini
- XIAP_norm = XIAP / XIAP_ini
- Apoform = 1 - PC9 / C9_tot
- SMAC_rel = 1 - SMAC_mito / SMAC_tot
- PC3norm = PC3 / C3_tot
- C3norm = C3 / C3_tot
- C9Pnorm = C9P / C9_tot
- C9norm = C9 / C9_tot
- XIAP_2SMAC_norm = XIAP_2SMAC / XIAP_ini
- SMAC_norm = SMAC / XIAP_ini
- apo_lim = {PC9 if PC9 < APAF1; otherwise APAF1}

Parameters
APAF1_tot = 0; C3_tot (Caspase3 tot) = 0; C9_tot (Caspase9 tot) = 0; CytC_tot = 0; SMAC_tot (total SMAC) = 0; S_breakdown = 0.01; XIAP_ini (initial XIAP conc) = 0; k1 = 0.000468 uM/min; k10 = 156; k10r = 0.144; k11 = 12; k12 = 12
k13 = 12; k14 = 12; k15 = 12; k16 = 12; k17 = 12; k18 = 12; k19 = 12; k1r = 0.0039; k2 = 0.0007308 uM/min; k20 = 12; k21 = 156; k21r = 0.144
k22 = 156; k22r = 0.144; k23 = 156; k23r = 0.144; k24 = 0; k25 = 0; k26 = 420; k26r = 0.133; k27 = 420; k27r = 156; k28 = 420; k28r = 156
k29 = 420; k29r = 156; k2r = 0.0116; k3 = 6; k30 = 4.45; k30r = 31.9; k31 = 0.33; k31r = 14.2; k32 = 4.45; k32r = 156; k33 = 0.33; k33r = 156
k34 = 420; k34r = 156; k35 = 0.0058; k36 = 0.0058; k37 = 0.0058; k38 = 0.0347; k39 = 0.0347; k4 = 12; k40 = 0.0347; k41 = 0.0058; k42 = 0.0347; k43 = 0.0347
k44 = 0.0347; k45 = 0.0058; k46 = 0.0347; k47 = 0.0058; k48 = 0.0347; k49 = 0.0058; k5 = 48; k50 = 0.0058; k51 = 0.0347; k52 = 0.0058; k53 = 12; k6 = 2.4
k7 = 156; k7r = 0.144; k8 = 156; k8r = 0.144; k9 = 156; k9r = 0.144; th_Apop (t_Apop_0.5) = 2.3; th_CytC = 1.5; th_SMAC (t_SMAC_0.5) = 7

Initial assignments
- APAF1_tot = APAF1
- CytC_tot = CytC_mit
- SMAC_tot = SMAC_mito
- C3_tot = PC3
- C9_tot = PC9
- XIAP_ini = XIAP

Events
- Production_Breakdown: when Substrate < S_breakdown, set k1 = 0, k1r = 0, k2 = 0, k2r = 0, k38 = 0.0058, k39 = 0.0058, k40 = 0.0058, k43 = 0.0058, k44 = 0.0058, k46 = 0.0058, k48 = 0.0058, k50 = 0.0058, k51 = 0.0058

This is rehm1 (SBML model, repository ICB-DCM/solverstudy).

Organism: Homo sapiens